MNXR150977: palmitoyl-CoA,ferrocytochrome b5:oxygen oxidoreductase (14,15-trans-dehydrogenating)

Reaction: hexadecanoyl-CoA + 2 Ferrocytochrome b5 + O2 = (14E)-hexadecenoyl-CoA + 2 Ferricytochrome b5 + 2 H2O
Not balanced or not checked.
Compounds:
- hexadecanoyl-CoA (MNXM1106160; chebi:57379), C37H62N7O17P3S, charge -4, SMILES CCCCCCCCCCCCCCCC(=O)SCCNC(=O)CCNC(=O)[C@H](O)C(C)(C)COP(=O)([O-])OP(=O)([O-])OC[C@H]1O[C@@H](N2C=NC3=C2N=CN=C3N)[C@H](O)[C@@H]1OP(=O)([O-])[O-]
- Ferrocytochrome b5 (MNXM726616; keggC:C00999)
- O2 (MNXM735438; chebi:15379), O2, charge 0, SMILES O=O
- (14E)-hexadecenoyl-CoA (MNXM146459; chebi:85927), C37H60N7O17P3S, charge -4, SMILES C/C=C/CCCCCCCCCCCCC(=O)SCCNC(=O)CCNC(=O)[C@H](O)C(C)(C)COP(=O)([O-])OP(=O)([O-])OC[C@H]1O[C@@H](N2C=NC3=C2N=CN=C3N)[C@H](O)[C@@H]1OP(=O)([O-])[O-]
- Ferricytochrome b5 (MNXM726598; keggC:C00996)
- H2O (WATER; mnx:WATER), H2O, charge 0, SMILES [H]O[H]
EC numbers: 1.14.19.32 (palmitoyl-CoA 14-(E/Z)-desaturase)

The same reaction in each source database:
- KEGG R11011 (palmitoyl-CoA,ferrocytochrome b5:oxygen oxidoreductase (14,15-trans-dehydrogenating)): Palmitoyl-CoA + 2 Ferrocytochrome b5 + Oxygen + 2 H+ <=> (14E)-Hexadec-14-enoyl-CoA + 2 Ferricytochrome b5 + 2 H2O
